A lipid-related gene of Saccharomyces cerevisiae S288c (LIPID MAPS Proteome Database).

EC Number: 3.1.3.-
Catalytic Activity: 1-phosphatidyl-1D-myo-inositol 4,5- bisphosphate + H(2)O = 1-phosphatidyl-1D-myo-inositol 4-phosphate + phosphate.
Function: Dephosphorylates a number of phosphatidylinositols (PIs) like phosphatidylinositol 4,5-bisphosphate (PtdIns(4,5)P2), but also phosphatidylinositol 3-phosphate (PtdIns(3)P), phosphatidylinositol 4-phosphate (PtdIns(4)P), and phosphatidylinositol 3,5-bisphosphate (PtdIns(3,5)P2). Controls the cellular levels and subcellular distribution of phosphatidylinositol 3-phosphate and phosphatidylinositol 4,5- bisphosphate. Specifically functions within the early endocytic pathway and actin organization. {ECO:0000269 PubMed:10224048, ECO:0000269 PubMed:10625610, ECO:0000269 PubMed:10962003, ECO:0000269 PubMed:11094088, ECO:0000269 PubMed:11311145, ECO:0000269 PubMed:15169871, ECO:0000269 PubMed:15691741, ECO:0000269 PubMed:15798181, ECO:0000269 PubMed:16406366, ECO:0000269 PubMed:17452534, ECO:0000269 PubMed:9265642, ECO:0000269 PubMed:9560389, ECO:0000269 PubMed:9788876}.
Similarity: Belongs to the synaptojanin family
Similarity: Belongs to the synaptojanin family. {ECO:0000305}.
Similarity: Contains 1 SAC domain. {ECO:0000255 PROSITE- ProRule:PRU00183}.
Similarity: In the central section; belongs to the inositol 1,4,5- trisphosphate 5-phosphatase family
Similarity: In the central section; belongs to the inositol 1,4,5- trisphosphate 5-phosphatase family. {ECO:0000305}.
Subcellular Location: Cytoplasm, cytoskeleton, actin patch {ECO:0000269 PubMed:11094088, ECO:0000269 PubMed:14562095, ECO:0000269 PubMed:15798181, ECO:0000269 PubMed:16406366}.
Subunit: Interacts with ABP1 and BSP1
Subunit: Interacts with ABP1 and BSP1. {ECO:0000269 PubMed:12606027, ECO:0000269 PubMed:15798181}.
KEGG pathways: Inositol phosphate metabolism; Metabolic pathways; Phosphatidylinositol signaling system
BioCyc pathways: D-myo-inositol (1,3,4)-trisphosphate biosynthesis; phosphatidylinositol phosphate biosynthesis
Reactome pathways: Inositol phosphate metabolism; Metabolism; Metabolism of lipids and lipoproteins; Phospholipid metabolism; PI Metabolism; Synthesis of IP2, IP, and Ins in the cytosol; Synthesis of IP3 and IP4 in the cytosol; Synthesis of PIPs at the plasma membrane
GO function: phosphatidylinositol-3,5-bisphosphate 5-phosphatase activity (IDA); phosphatidylinositol-3-phosphatase activity (IDA); phosphatidylinositol-4,5-bisphosphate 5-phosphatase activity (IDA); phosphatidylinositol-4-phosphate phosphatase activity (IDA)
GO process: endocytosis (IEA); phosphatidylinositol-3-phosphate biosynthetic process (IDA); phosphatidylinositol dephosphorylation (IDA); protein transport (IEA)
GO component: actin cortical patch (IDA); cytoplasm (IDA)
Domains: Endonuclease/exonuclease/phosphatase; Inositol polyphosphate-related phosphatase; SAC domain

The entry described above is INP52, phosphatidylinositol-3-/phosphoinositide 5-phosphatase INP52 (Saccharomyces cerevisiae S288c).